Reaction: Novobiocic acid + dTDP-5-dimethyl-L-lyxose <-> dTDP + Desmethyldescarbamoylnovobiocin (SABIO-RK)